probable transcriptional regulator (PA1142)

Organism: Pseudomonas aeruginosa PAO1
Location: Cytoplasmic
General function: regulation of transcription, DNA-templated
Specific function: DNA binding, sequence-specific DNA binding transcription factor activity

Gene Ontology:
Function: DNA binding; sequence-specific DNA binding transcription factor activity
Process: regulation of transcription, DNA-templated